Organism: Pseudomonas aeruginosa PAO1
Location: Cytoplasmic
General function: regulation of transcription, DNA-templated, biosynthetic process
Specific function: catalytic activity, pyridoxal phosphate binding, sequence-specific DNA binding transcription factor activity

Protein: probable transcriptional regulator (PA5283)